Pathway figure: Increased intracellular iron in mouse primary hepatocytes in vitro causes activation of the Akt pathway but decreases its response to insulin
Paper: Increased intracellular iron in mouse primary hepatocytes in vitro causes activation of the Akt pathway but decreases its response to insulin. Joe Varghese, et al. Biochim Biophys Acta. 2018 May 31;1862(9):1870-1882. PMC6029669, F7
Candidate Homo sapiens genes, from OCR of the figure and alias matching: AKT3, PRKAG2, PRKAG3, PRKAA2, PRKAB2, PRKAG1, PRKAB1, AKT1, AKT2, PRKAA1

Caption: Increased intracellular iron activated the Akt and AMPK pathways, resulting in decreased gluconeogenesis and hepatocyte glucose production. In addition, iron decreased levels of IRS-1 and 2, which are upstream of Akt in the insulin signaling pathway, resulting in decreased insulin-stimulated activation of the Akt pathway.
